Organism: Homo sapiens

Regulation collected from pathway and interaction resources:
Signalling regulators without a cited paper, each activates [this gene product]: LIPC, TNF [Wang]
Signalling regulators without a cited paper, each inhibits [this gene product]: PPARG, RXRA [Wang]
CEBPB (CCAAT/enhancer-binding protein beta) induces transcription of [this gene product] [ExTRI, SIGNOR, TFactS, DoRothEA confidence D; PMID 10906322, 18617597, 19088256, 19806478, 22662254, 23241228, 24243637]
CEBPA (CCAAT/enhancer-binding protein alpha) induces transcription of [this gene product] [ExTRI, NTNU.Curated, SIGNOR, TFactS, DoRothEA confidence D; PMID 10906322, 17951535, 19088256]
NR3C1 (Glucocorticoid receptor) induces transcription of [this gene product] [ExTRI, NTNU.Curated; PMID 12390875, 17951535]
E2F4 (Transcription factor E2F4) regulates transcription of [this gene product] [HTRIdb; PMID 17531812]
FOXP3 (Forkhead box protein P3) regulates transcription of [this gene product] [HTRIdb; PMID 20554955]
GLI1 (Transcription activator GLI1) induces transcription of [this gene product] [TFactS; PMID 19095649]

Intercellular roles and location: intracellular, receptor, transmembrane, transmembrane predicted

Target: HSD11B1
Identifier: P28845
Protein name: 11-beta-hydroxysteroid dehydrogenase 1